RUFY1: innate immunity interactions
Curated in InnateDB. Organism: Homo sapiens.

PIAS2 physically associates with RUFY1 (physical association). coimmunoprecipitation, epithelial cell, embryonic kidney cell line, PMID 21988832
PIAS2 physically associates with RUFY1 (physical association). pull down, epithelial cell, embryonic kidney cell line, PMID 21988832